Nucleotide biosynthesis map
Global response to antibiotic exposure uncovers a critical role for nucleotide metabolism in high-level β-lactam tolerance. Megan Renee Keller, et al. Res Sq. 2025 Oct 14;4(NA). PMC12633191, F4

Nucleotide biosynthesis map. Major metabolites are presented with lines indicating connecting reactions. From central metabolism (gray) to the pentose phosphate pathway (green), the metabolites then get funneled into either the purine (red) or pyrimidine (orange) pathways. Relevant amino acid branch points are listed in blue, and genetic material is denoted in purple and pink
